Pathway figure: Free p65 can protect against TNF-Alpha-induced apoptosis in the absence of IKK activity
Paper: IκB Kinase-Independent IκBα Degradation Pathway: Functional NF-κB Activity and Implications for Cancer Therapy. Vinay Tergaonkar, et al. Mol Cell Biol. 2003 Nov;23(22):8070-8083. PMC262380, F9
Candidate Homo sapiens genes, from OCR of the figure and alias matching: CHUK, TNF, TNFSF11, LTB, IKBKB, IKBKE, PSMA1, PSMA2, PSMA3, PSMA4, PSMA5, PSMA6, PSMA7, PSMA8, PSMB1, PSMB10, PSMB2, PSMB3, PSMB4, PSMB5, PSMB6, PSMB7, PSMB8, PSMB9, PSMC1, PSMC2, PSMC3, PSMC4, PSMC5, PSMC6, PSMD1, PSMD10, PSMD11, PSMD12, PSMD13, PSMD14, PSMD2, PSMD3, PSMD4, PSMD5, PSMD6, PSMD7, PSMD8, PSMD9, PSME1, PSME2, PSME3, PSMF1, SEM1, USP5, NFKBIA, CUX1, NFKB2, OAS3, PMEL, SART3, TPX2, SND1, ASCC2, FKBP4, GTF2H4, PMPCB, PSIP1, H3P42, RELB, CD40, ARHGEF7, ASCC1, H3P40, RELA, SYT1, GORASP1, WNK1, IKBKG, TBK1, NFKB1, REL

Caption: (A) Free p65 can protect against TNF-α-induced apoptosis in the absence of IKK activity. IKK1/2−/− MEFs transduced with LV-GFP or LV-GFP-p65 were treated with TNF-α, 48 h after transduction. Cell survival was estimated by staining the cells with crystal violet 48 h after TNF-α treatment. (B) Subcellular localization of GFP-p65. Live IKK1/2−/− cells transduced with LV-GFP or LV-GFP-p65 were imaged at ×60 magnification by using a deconvolution microscope. (C) Model based on our studies. Cytokines such as TNF-α and interleukin-1 primarily employ IKK2, and lymphotoxin β (LTβ) and RANK ligand (RANKL) use IKK1 to activate NF-κB. Unlike these stimuli, DoxR can activate NF-κB in an IKK1- and IKK2-independent manner. Despite their different origins, all of the pathways of NF-κB activation are blocked by proteasome inhibitors. Based on data presented in this report, functional activation by p65/p50 complexes (shown in red) generated after TNF-α signaling (A) or DoxR induction (Fig. ) do not require further modification by IKK1 or IKK2.
